SERPINA10: pathway-derived functional interactions
Reactome functional interaction network. Organism: Homo sapiens.

SERPINA10 acts on and is acted on by [activation, catalysis, same complex, shared input] FAM20C.
SERPINA10 is acted on by [activation] FAM20A.